Pathway figure: Involvement of IRAK-2, M, and 4 in the differential regulation of NFkB pathway
Paper: The involvement of the interleukin-1 Receptor-Associated Kinases (IRAKs) in cellular signaling networks controlling inflammation. Lorna Ringwood, et al. Cytokine. ;42(1):1-7. PMC2377356, Figure 2
